Automatic matches of the figure's words to Homo sapiens gene names (unchecked): EGFR, MMP1, CD44, CCL5
Automatic matches of the figure's words to Mus musculus gene names (unchecked): Egfr, Cd44, Ccl5

Caption: Schematic diagram of TSG-6 creating a pro-metastatic microenvironment in CRC. TSG-6-CD44-ERK autocrine signaling pathway in CRC cells and TSG-6-JAK2-STAT3 paracrine signaling pathway in fibroblasts synergistically promote CRC metastasis.
Paper: TSG-6 promotes Cancer Cell aggressiveness in a CD44-Dependent Manner and Reprograms Normal Fibroblasts to create a Pro-metastatic Microenvironment in Colorectal Cancer. Binbin Liu, et al. Int J Biol Sci. 2022;18(4):1677-1694. PMC8898369, F8
Pathway figure: TSG-6 promotes Cancer Cell aggressiveness in a CD44-Dependent Manner and Reprograms Normal Fibroblasts to create a Pro-metastatic Microenvironment in Colorectal Cancer
